Candidate Homo sapiens genes, from OCR of the figure and alias matching: ATG12, ATG5, ULK1, ULK2, ATG7, ATG3, ATG13, ATG101, PINK1, BNIP3, FUNDC1, OPA1
Candidate Mus musculus genes, from OCR of the figure and alias matching: Atg12, Atg5, Ulk1, Ulk2, Atg7, Atg3, Atg13, Atg101, Pink1, Bnip3, Fundc1

Caption: Mitophagy pathway for the survival of cancer cells under diverse stresses. Mitochondrial quality control involves fission and mitophagy to eliminate defective mitochondria. Mitochondrial quality control is a key process for coping with low nutrients and oxygen levels (i.e., hypoxia) in the tumor microenvironment.
Paper: Role of Mitochondrial Stress Response in Cancer Progression. Yu Geon Lee, et al. Cells. 2022 Mar;11(5):771. PMC8909674, F4
Pathway figure: Mitochondrial Stress Response in Cancer Progression
